Peptidoglycan-N-acetylglucosamine deacetylase Bc1960 (EC 3.5.1.104): catalytic mechanism

Peptidoglycan N-acetylglucosamine (GlcNAc) deacetylase Bc1960 is a Bacillus cereus enzyme with backbone modifications is the Cα hydroxylation of a proline in the active site. Bc1960 is a polysaccharide deacetylase (PDA) that catalyzes the reaction of turning peptidoglycan-N-acetyl-D-glucosamine to peptidoglycan-D-glucosamine. Modification of peptidoglycan by N-deacetylation is an important factor in virulence of Helicobacter pylori, Listeria monocytogenes and Streptococcus suis.
Reference protein: Peptidoglycan-N-acetylglucosamine deacetylase BC_1960, BC_1960 (Q81EK9) of Bacillus cereus (strain ATCC 14579 / DSM 31 / CCUG 7414 / JCM 2152 / NBRC 15305 / NCIMB 9373 / NCTC 2599 / NRRL B-3711)
Reaction: Peptidoglycan(N-acetyl-D-glucosamine) (CHEBI:X00691) + water (CHEBI:15377) => Peptidoglycan-D-glucosamine (CHEBI:X00690) + acetic acid (CHEBI:15366)

Mechanism proposal 1 (rating 3 of 3): In this reaction Asp80 firstly deprotonates a water molecule coordinated to the Zn2+ ion which is coordinated to the active site by His131, His135 and Asp81. This creates a hydroxide which is stabilised by Hyp171 through a bridging water molecule. The hydroxide is a strong nucleophile and as such attacks the carbonyl carbon of the substrate. A tetrahedral intermediate is formed and stabilised by the carbonyl oxygen coordinating Zn2+. The overall substrate is further stabilised by the hydoxyl group of Hyp171. His225 then proceeds to protonate the substrates nitrogen bound to the attacked carbonyl carbon releasing the acetate leaving group.
Step 1. The first step is the deprotonation of Asp80 of the catalytic water. This creates a nucleophile hydroxide coordinated to a Zn2+ ion.
Step 2. The hydroxide coordinated by the active site and Zn2+ cation performs nucleophilic attack on the carbonyl carbon of the substrate. This is stabilised by the carbonyl oxygen coordinating to the Zn2+.
Step 3. The His225 protonates the nitrogen atom of the substrate releasing the acetate leaving group.
Chemical components: bimolecular nucleophilic addition, overall product formed, unimolecular elimination by the conjugate base, intermediate collapse, coordination to a metal ion, overall reactant used, intermediate formation, proton transfer
References: Why hydroxy-proline improves the catalytic power of the peptidoglycan N-deacetylase enzyme: insight from theory. (PMID:31617504); Unusual α-Carbon Hydroxylation of Proline Promotes Active-Site Maturation. (PMID:28333455); doi:https://doi.org/10.1016/j.mib.2004.12.008

Catalytic residues:
- His139 (His131 in PDB 4l1g chain C, CATH 3.20.20.370): metal ligand
- His143 (His135 in PDB 4l1g chain C, CATH 3.20.20.370): metal ligand
- Asp89 (Asp81 in PDB 4l1g chain C, CATH 3.20.20.370): metal ligand
- His233 (His225 in PDB 4l1g chain C, CATH 3.20.20.370): proton donor
- Asp88 (Asp80 in PDB 4l1g chain C, CATH 3.20.20.370): proton acceptor
- Pro179 (X171 in PDB 4l1g chain C, CATH 3.20.20.370): electrostatic stabiliser, hydrogen bond acceptor, hydrogen bond donor
